ModelSEED biochemistry: EC 2.3.1 (part 4 of 11)

1278 reactions.

rxn37857 | RXNQT-4384.v | 2 H+ + Glycerol-3-phosphate + 16:1-delta9-CoA <=> CoA + 1-(9Z-hexadecenoyl)-glycero-3-phosphate | EC 2.3.1.15; not balanced as written (CI:-2); obsolete duplicate of rxn28967, rxn28968
rxn37858 | RXNQT-4385.v | Glycerol-3-phosphate + cis-octadec-9-enoyl-coa <=> CoA + 1-Acyl-sn-glycerol 3-phosphate | EC 2.3.1.15; dG'0 0.2 +/- 0.6 kcal/mol (eQuilibrator); MetaCyc RXN-15045; obsolete duplicate of rxn28970, rxn28971
rxn38288 | acyl-ACP:sn-glycerol-3-phosphate 1-O-acyltransferase | Glycerol-3-phosphate + Acyl-[acyl-carrier protein] <=> ACP + ACYL-SN-GLYCEROL-3P | EC 2.3.1.15; MetaCyc RXN-10462; also called Glycerol-3-phosphate O-acyltransferase; not balanced as written (MI:C:9/H:17/N:2/O:7/P:1|CI:-2); obsolete duplicate of rxn20934, rxn20935, rxn27901, rxn27902, rxn27903, rxn37683
rxn38355 | RXN-1381.e | Glycerol-3-phosphate + Fatty-Acyl-CoA <=> CoA + ACYL-SN-GLYCEROL-3P | EC 2.3.1.15; MetaCyc RXN-1381; also called 3-glycerophosphate acyltransferase; ACP:sn-glycerol-3-phosphate acyltransferase; acyl-CoA:sn-glycerol-3-phosphate 1-O-acyltransferase; alpha-glycerophosphate acyltransferase; obsolete duplicate of rxn23669, rxn23672, rxn28231, rxn28236, rxn28241, rxn37763
rxn40554 | unnamed reaction | Glycerol-3-phosphate + Myristoyl-ACPs <=> ACP + 1-tetradecanoyl-sn-glycerol 3-phosphate | EC 2.3.1.15; MetaCyc RXN-17017
rxn00676 | acetyl-CoA:propanoyl-CoA 2-C-acetyltransferase | Acetyl-CoA + Propionyl-CoA <=> CoA + 2-Methylacetoacetyl-CoA | EC 2.3.1.16, 2.3.1.9; dG'0 8.5 +/- 0.8 kcal/mol (eQuilibrator); KEGG R00927; MetaCyc METHYLACETOACETYLCOATHIOL-RXN; BiGG ACACT10rr, ACOACAT, MACCOAT; Rhea 30719, 30720, 30721, 30722; also called 2-Methylacetyl-CoA thiolase; 2-methylacetoacetyl-CoA thiolase; Acetyl-CoA C-acyltransferase; Acetyl_CoA_C_acyltransferase
rxn00874 | butanoyl-CoA:acetyl-CoA C-butanoyltransferase | Acetyl-CoA + Butyryl-CoA <=> CoA + 3-Oxohexanoyl-CoA | EC 2.3.1.16, 2.3.1.9; dG'0 7.2 +/- 0.5 kcal/mol (eQuilibrator); KEGG R01177; MetaCyc RXN-12565; BiGG ACACT2r, KAT2, POT1_7; Rhea 31111, 31112, 31113, 31114; also called 3-ketoacyl-CoA thiolase; 3-oxohexanoyl-CoA thiolase; 3oxoacyl-coa thiolase (c6:0); acetyl-CoA C-acyltransferase (butanoyl-CoA)
rxn02680 | Octanoyl-CoA:acetyl-CoA C-acyltransferase | Acetyl-CoA + Octanoyl-CoA <=> CoA + 3-Oxodecanoyl-CoA | EC 2.3.1.16; dG'0 7.4 +/- 0.4 kcal/mol (eQuilibrator); KEGG R03778; MetaCyc RXN-13617; BiGG ACACT4p, ACACT4r, KAT4; Rhea 31087, 31088, 31089, 31090; also called 3-ketoacyl-CoA thiolase; 3oxoacyl-coa thiolase (c10:0); acetyl-CoA C-acetyltransferase (octanoyl-CoA); acetyl-CoA C-acyltransferase (octanoyl-CoA)
rxn03243 | Decanoyl-CoA:acetyl-CoA C-acyltransferase | Acetyl-CoA + Decanoyl-CoA <=> CoA + 3-Oxododecanoyl-CoA | EC 2.3.1.16; dG'0 7.4 +/- 0.4 kcal/mol (eQuilibrator); KEGG R04742; MetaCyc RXN-14274; BiGG ACACT5p, ACACT5r, KAT5; Rhea 31183, 31184, 31185, 31186; also called 3-ketoacyl-CoA thiolase; 3oxoacyl-coa thiolase (c12:0); acetyl-CoA C-acyltransferase (decanoyl-CoA); acetyl-CoA C-acyltransferase (decanoyl-CoA) (r)
rxn03248 | Hexanoyl-CoA:acetyl-CoA C-acyltransferase | Acetyl-CoA + Hexanoyl-CoA <=> CoA + 3-Oxooctanoyl-CoA | EC 2.3.1.16; dG'0 7.4 +/- 0.4 kcal/mol (eQuilibrator); KEGG R04747; MetaCyc RXN-14277; BiGG ACACT3r, KAT3; Rhea 31203, 31204, 31205, 31206; also called 3-ketoacyl-CoA thiolase; 3oxoacyl-coa thiolase (c8:0); acetyl-CoA C-acyltransferase (hexanoyl-CoA); acetyl-CoA C-acyltransferase (hexanoyl-CoA) (r)
rxn03288 | acetyl-CoA C-acyltransferase, putative / 3-ketoacyl-CoA thiolase, putative | Propionyl-CoA + Chenodeoxyglycocholoyl-CoA <=> CoA + H+ + 3alpha,7alpha-Dihydroxy-5beta-24-oxocholestanoyl-CoA | EC 2.3.1.16; also called Propanoyl-CoA:acetyl-CoA C-acyltransferase
rxn05831 | Acyl-CoA:acetyl-CoA C-acyltransferase | Acetyl-CoA + Acyl-CoA <=> CoA + 3-Oxoacyl-CoA | EC 2.3.1.16; KEGG R00391; BiGG KATp
rxn06510 | Lauroyl-CoA:acetyl-CoA C-acyltransferase | Acetyl-CoA + Lauroyl-CoA <=> CoA + 3-Oxotetradecanoyl-CoA | EC 2.3.1.16; dG'0 7.4 +/- 0.4 kcal/mol (eQuilibrator); KEGG R03858; MetaCyc RXN-14268; BiGG ACACT6p, ACACT6r, KAT6; Rhea 31091, 31092, 31093, 31094; also called 3-ketoacyl-CoA thiolase; 3oxoacyl-coa thiolase (c14:0); acetyl-CoA C-acetyltransferase (dodecanoyl); acetyl-CoA C-acyltransferase (dodecanoyl-CoA)
rxn07681 | R07891 | Acetyl-CoA + OPC6-CoA <=> CoA + 3-Oxo-OPC8-CoA | EC 2.3.1.16; dG'0 7.4 +/- 0.4 kcal/mol (eQuilibrator); KEGG R07891
rxn07685 | R07895 | Acetyl-CoA + OPC4-CoA <=> CoA + 3-Oxo-OPC6-CoA | EC 2.3.1.16; dG'0 7.4 +/- 0.4 kcal/mol (eQuilibrator); KEGG R07895
rxn07689 | R07899 | Acetyl-CoA + (+)-7-Isojasmonic acid CoA <=> CoA + 3-Oxo-OPC4-CoA | EC 2.3.1.16; dG'0 7.4 +/- 0.4 kcal/mol (eQuilibrator); KEGG R07899
rxn07727 | R07937 | Acetyl-CoA + (4Z,7Z,10Z,13Z,16Z,19Z)-Docosahexaenoyl-CoA <=> CoA + (6Z,9Z,12Z,15Z,18Z,21Z)-3-Oxotetracosahexa-6,9,12,15,18,21-enoyl-CoA | EC 2.3.1.16; dG'0 7.4 +/- 0.4 kcal/mol (eQuilibrator); KEGG R07937; MetaCyc RXN-16137; Rhea 39131, 39132, 39133, 39134
rxn07743 | R07953 | Acetyl-CoA + (4Z,7Z,10Z,13Z,16Z)-Docosapentaenoyl-CoA <=> CoA + (6Z,9Z,12Z,15Z,18Z)-3-Oxotetracosapenta-6,9,12,15,18-enoyl-CoA | EC 2.3.1.16; dG'0 7.4 +/- 0.4 kcal/mol (eQuilibrator); KEGG R07953; MetaCyc RXN-17116; Rhea 39147, 39148, 39149, 39150
rxn08767 | 3-ketoacyl-CoA thiolase | CoA + 3-Oxostearoyl-CoA <=> Acetyl-CoA + Palmitoyl-CoA | EC 2.3.1.16; dG'0 -8.1 +/- 0.5 kcal/mol (eQuilibrator); BiGG ACACT8p, KAT8; Rhea 35279, 35280, 35281, 35282; also called 3oxoacyl-coa thiolase (c18:0); acetyl-CoA acyltransferase (hexadecanoyl-CoA)
rxn16680 | R09839 | CoA + 3-Oxo-5,6-dehydrosuberyl-CoA <=> Acetyl-CoA + 5-Carboxy-2-pentenoyl-CoA | EC 2.3.1.16; dG'0 -7.4 +/- 0.4 kcal/mol (eQuilibrator); KEGG R09839; MetaCyc RXN0-6512; also called 3-oxo-5,6-dehydrosuberyl-CoA thiolase
rxn19961 | 3-ketothiolase | Acetyl-CoA + Saturated-Fatty-Acyl-CoA <=> CoA + 3-KETOACYL-COA | EC 2.3.1.16; MetaCyc KETOACYLCOATHIOL-RXN; also called 2-methylacetoacetyl-CoA thiolase [misleading]; 3-ketoacyl CoA thiolase; 3-ketoacyl coenzyme A thiolase; 3-ketoacyl thiolase; not balanced as written (MI:C:-2/H:-4)
rxn19966 | 3-ketothiolase | Acetyl-CoA + Saturated-Fatty-Acyl-CoA <=> CoA + 3-KETOACYL-COA | EC 2.3.1.16; MetaCyc KETOACYLCOATHIOL-RXN; also called 2-methylacetoacetyl-CoA thiolase [misleading]; 3-ketoacyl CoA thiolase; 3-ketoacyl coenzyme A thiolase; 3-ketoacyl thiolase; not balanced as written (MI:C:-2/H:-4); obsolete duplicate of rxn19961, rxn19978, rxn38161
rxn19968 | butanoyl-CoA:acetyl-CoA C-butanoyltransferase | Acetyl-CoA + Butyryl-CoA <=> CoA + 3-Oxohexanoyl-CoA | EC 2.3.1.16, 2.3.1.9; dG'0 7.2 +/- 0.5 kcal/mol (eQuilibrator); KEGG R01177; MetaCyc RXN-12565; BiGG ACACT2r, KAT2, POT1_7; Rhea 31111, 31112, 31113, 31114; also called 3-ketoacyl-CoA thiolase; 3-oxohexanoyl-CoA thiolase; 3oxoacyl-coa thiolase (c6:0); acetyl-CoA C-acyltransferase (butanoyl-CoA); obsolete duplicate of rxn00874, rxn19980
rxn19970 | Decanoyl-CoA:acetyl-CoA C-acyltransferase | Acetyl-CoA + Decanoyl-CoA <=> CoA + 3-Oxododecanoyl-CoA | EC 2.3.1.16; dG'0 7.4 +/- 0.4 kcal/mol (eQuilibrator); KEGG R04742; MetaCyc RXN-14274; BiGG ACACT5p, ACACT5r, KAT5; Rhea 31183, 31184, 31185, 31186; also called 3-ketoacyl-CoA thiolase; 3oxoacyl-coa thiolase (c12:0); acetyl-CoA C-acyltransferase (decanoyl-CoA); acetyl-CoA C-acyltransferase (decanoyl-CoA) (r); obsolete duplicate of rxn03243, rxn19982
rxn19974 | Lauroyl-CoA:acetyl-CoA C-acyltransferase | Acetyl-CoA + Lauroyl-CoA <=> CoA + 3-Oxotetradecanoyl-CoA | EC 2.3.1.16; dG'0 7.4 +/- 0.4 kcal/mol (eQuilibrator); KEGG R03858; MetaCyc RXN-14268; BiGG ACACT6p, ACACT6r, KAT6; Rhea 31091, 31092, 31093, 31094; also called 3-ketoacyl-CoA thiolase; 3oxoacyl-coa thiolase (c14:0); acetyl-CoA C-acetyltransferase (dodecanoyl); acetyl-CoA C-acyltransferase (dodecanoyl-CoA); obsolete duplicate of rxn06510, rxn19986
rxn19976 | Octanoyl-CoA:acetyl-CoA C-acyltransferase | Acetyl-CoA + Octanoyl-CoA <=> CoA + 3-Oxodecanoyl-CoA | EC 2.3.1.16; dG'0 7.4 +/- 0.4 kcal/mol (eQuilibrator); KEGG R03778; MetaCyc RXN-13617; BiGG ACACT4p, ACACT4r, KAT4; Rhea 31087, 31088, 31089, 31090; also called 3-ketoacyl-CoA thiolase; 3oxoacyl-coa thiolase (c10:0); acetyl-CoA C-acetyltransferase (octanoyl-CoA); acetyl-CoA C-acyltransferase (octanoyl-CoA); obsolete duplicate of rxn02680, rxn19988
rxn19977 | Hexanoyl-CoA:acetyl-CoA C-acyltransferase | Acetyl-CoA + Hexanoyl-CoA <=> CoA + 3-Oxooctanoyl-CoA | EC 2.3.1.16; dG'0 7.4 +/- 0.4 kcal/mol (eQuilibrator); KEGG R04747; MetaCyc RXN-14277; BiGG ACACT3r, KAT3; Rhea 31203, 31204, 31205, 31206; also called 3-ketoacyl-CoA thiolase; 3oxoacyl-coa thiolase (c8:0); acetyl-CoA C-acyltransferase (hexanoyl-CoA); acetyl-CoA C-acyltransferase (hexanoyl-CoA) (r); obsolete duplicate of rxn03248, rxn19989
rxn19978 | 3-ketothiolase | Acetyl-CoA + Saturated-Fatty-Acyl-CoA <=> CoA + 3-KETOACYL-COA | EC 2.3.1.16; MetaCyc KETOACYLCOATHIOL-RXN; also called 2-methylacetoacetyl-CoA thiolase [misleading]; 3-ketoacyl CoA thiolase; 3-ketoacyl coenzyme A thiolase; 3-ketoacyl thiolase; not balanced as written (MI:C:-2/H:-4); obsolete duplicate of rxn19961, rxn19966, rxn38161
rxn19980 | acetyl-CoA C-acyltransferase, putative / 3-ketoacyl-CoA thiolase, putative | Acetyl-CoA + Butyryl-CoA <=> CoA + 3-Oxohexanoyl-CoA | EC 2.3.1.16, 2.3.1.9; dG'0 7.2 +/- 0.5 kcal/mol (eQuilibrator); KEGG R01177; MetaCyc RXN-12565; BiGG ACACT2r, KAT2, POT1_7; Rhea 31111, 31112, 31113, 31114; also called 3-ketoacyl-CoA thiolase; 3-oxohexanoyl-CoA thiolase; 3oxoacyl-coa thiolase (c6:0); acetyl-CoA C-acyltransferase (butanoyl-CoA); obsolete duplicate of rxn00874, rxn19968
rxn19981 | acetyl-CoA acyltransferase (hexadecanoyl-CoA), peroxisomal | CoA + 3-Oxostearoyl-CoA <=> Acetyl-CoA + Palmitoyl-CoA | EC 2.3.1.16; dG'0 -8.1 +/- 0.5 kcal/mol (eQuilibrator); BiGG ACACT8p, KAT8; Rhea 35279, 35280, 35281, 35282; also called 3-ketoacyl-CoA thiolase; 3oxoacyl-coa thiolase (c18:0); acetyl-CoA acyltransferase (hexadecanoyl-CoA); obsolete duplicate of rxn08767
rxn19982 | acetyl-CoA C-acyltransferase (decanoyl-CoA), peroxisomal | CoA + 3-Oxododecanoyl-CoA <=> Acetyl-CoA + Decanoyl-CoA | EC 2.3.1.16; dG'0 -7.4 +/- 0.4 kcal/mol (eQuilibrator); KEGG R04742; MetaCyc RXN-14274; BiGG ACACT5p, ACACT5r, KAT5; Rhea 31183, 31184, 31185, 31186; also called 3-ketoacyl-CoA thiolase; 3oxoacyl-coa thiolase (c12:0); Decanoyl-CoA:acetyl-CoA C-acyltransferase; acetyl-CoA C-acyltransferase (decanoyl-CoA); obsolete duplicate of rxn03243, rxn19970
rxn19986 | acetyl-CoA C-acetyltransferase (dodecanoyl), peroxisomal | CoA + 3-Oxotetradecanoyl-CoA <=> Acetyl-CoA + Lauroyl-CoA | EC 2.3.1.16; dG'0 -7.4 +/- 0.4 kcal/mol (eQuilibrator); KEGG R03858; MetaCyc RXN-14268; BiGG ACACT6p, ACACT6r, KAT6; Rhea 31091, 31092, 31093, 31094; also called 3-ketoacyl-CoA thiolase; 3oxoacyl-coa thiolase (c14:0); Lauroyl-CoA:acetyl-CoA C-acyltransferase; acetyl-CoA C-acetyltransferase (dodecanoyl); obsolete duplicate of rxn06510, rxn19974
rxn19988 | acetyl-CoA C-acetyltransferase (octanoyl-CoA), peroxisomal | CoA + 3-Oxodecanoyl-CoA <=> Acetyl-CoA + Octanoyl-CoA | EC 2.3.1.16; dG'0 -7.4 +/- 0.4 kcal/mol (eQuilibrator); KEGG R03778; MetaCyc RXN-13617; BiGG ACACT4p, ACACT4r, KAT4; Rhea 31087, 31088, 31089, 31090; also called 3-ketoacyl-CoA thiolase; 3oxoacyl-coa thiolase (c10:0); Octanoyl-CoA:acetyl-CoA C-acyltransferase; acetyl-CoA C-acetyltransferase (octanoyl-CoA); obsolete duplicate of rxn02680, rxn19976
rxn19989 | acetyl-CoA C-acyltransferase, putative / 3-ketoacyl-CoA thiolase, putative | Acetyl-CoA + Hexanoyl-CoA <=> CoA + 3-Oxooctanoyl-CoA | EC 2.3.1.16; dG'0 7.4 +/- 0.4 kcal/mol (eQuilibrator); KEGG R04747; MetaCyc RXN-14277; BiGG ACACT3r, KAT3; Rhea 31203, 31204, 31205, 31206; also called 3-ketoacyl-CoA thiolase; 3oxoacyl-coa thiolase (c8:0); Hexanoyl-CoA:acetyl-CoA C-acyltransferase; acetyl-CoA C-acyltransferase (hexanoyl-CoA); obsolete duplicate of rxn03248, rxn19977
rxn20197 | 2-methylacetoacetyl-CoA thiolase | CoA + 2-Methylacetoacetyl-CoA <=> Acetyl-CoA + Propionyl-CoA | EC 2.3.1.16, 2.3.1.9; dG'0 -8.5 +/- 0.8 kcal/mol (eQuilibrator); KEGG R00927; MetaCyc METHYLACETOACETYLCOATHIOL-RXN; BiGG ACACT10rr, ACOACAT, MACCOAT; Rhea 30719, 30720, 30721, 30722; also called 2-Methylacetyl-CoA thiolase; Acetyl-CoA C-acyltransferase; Acetyl_CoA_C_acyltransferase; Propanoyl-CoA:acetyl-CoA C-acyltransferase; obsolete duplicate of rxn00676, rxn33120
rxn21062 | RXN-10699.c | CoA + OPC8-3-ketoacyl-CoA <=> Acetyl-CoA + OPC6-CoA | EC 2.3.1.16; dG'0 -7.4 +/- 0.4 kcal/mol (eQuilibrator); MetaCyc RXN-10699
rxn21063 | RXN-10700.c | CoA + OPC6-3-ketoacyl-CoA <=> Acetyl-CoA + OPC4-CoA | EC 2.3.1.16; dG'0 -7.4 +/- 0.4 kcal/mol (eQuilibrator); MetaCyc RXN-10700
rxn21064 | RXN-10701.c | CoA + OPC4-3-ketoacyl-CoA <=> Acetyl-CoA + jasmonoyl-CoA | EC 2.3.1.16; dG'0 -7.4 +/- 0.4 kcal/mol (eQuilibrator); MetaCyc RXN-10701
rxn21573 | RXN-11246.c | CoA + 3-(4-hydroxyphenyl)-3-keto-propanoyl-CoA <=> Acetyl-CoA + 4-Hydroxybenzoyl-CoA | EC 2.3.1.16; dG'0 -5.5 +/- 0.5 kcal/mol (eQuilibrator); MetaCyc RXN-11246
rxn23126 | acetyl-CoA C-acyltransferase | CoA + 3,22-dioxochol-4-en-24-oyl-CoA <=> Acetyl-CoA + 3-one-23,24-bisnorchol-4-en-22-yl-CoA | EC 2.3.1.16; dG'0 -7.4 +/- 0.4 kcal/mol (eQuilibrator); MetaCyc RXN-12710; Rhea 46312, 46313, 46314, 46315
rxn28154 | RXN-10699.m | CoA + OPC8-3-ketoacyl-CoA <=> Acetyl-CoA + OPC6-CoA | EC 2.3.1.16; dG'0 -7.4 +/- 0.4 kcal/mol (eQuilibrator); MetaCyc RXN-10699; obsolete duplicate of rxn21062, rxn28155, rxn38300
rxn28155 | RXN-10699.x | CoA + OPC8-3-ketoacyl-CoA <=> Acetyl-CoA + OPC6-CoA | EC 2.3.1.16; dG'0 -7.4 +/- 0.4 kcal/mol (eQuilibrator); MetaCyc RXN-10699; obsolete duplicate of rxn21062, rxn28154, rxn38300
rxn28156 | RXN-10700.m | CoA + OPC6-3-ketoacyl-CoA <=> Acetyl-CoA + OPC4-CoA | EC 2.3.1.16; dG'0 -7.4 +/- 0.4 kcal/mol (eQuilibrator); MetaCyc RXN-10700; obsolete duplicate of rxn21063, rxn28157, rxn38301
rxn28157 | RXN-10700.x | CoA + OPC6-3-ketoacyl-CoA <=> Acetyl-CoA + OPC4-CoA | EC 2.3.1.16; dG'0 -7.4 +/- 0.4 kcal/mol (eQuilibrator); MetaCyc RXN-10700; obsolete duplicate of rxn21063, rxn28156, rxn38301
rxn28158 | RXN-10701.m | CoA + OPC4-3-ketoacyl-CoA <=> Acetyl-CoA + jasmonoyl-CoA | EC 2.3.1.16; dG'0 -7.4 +/- 0.4 kcal/mol (eQuilibrator); MetaCyc RXN-10701; obsolete duplicate of rxn21064, rxn28159, rxn38302
rxn28159 | RXN-10701.x | CoA + OPC4-3-ketoacyl-CoA <=> Acetyl-CoA + jasmonoyl-CoA | EC 2.3.1.16; dG'0 -7.4 +/- 0.4 kcal/mol (eQuilibrator); MetaCyc RXN-10701; obsolete duplicate of rxn21064, rxn28158, rxn38302
rxn28178 | RXN-11246.m | CoA + 3-(4-hydroxyphenyl)-3-keto-propanoyl-CoA <=> Acetyl-CoA + 4-Hydroxybenzoyl-CoA | EC 2.3.1.16; dG'0 -5.5 +/- 0.5 kcal/mol (eQuilibrator); MetaCyc RXN-11246; obsolete duplicate of rxn21573, rxn28179, rxn38327
rxn28179 | RXN-11246.x | CoA + 3-(4-hydroxyphenyl)-3-keto-propanoyl-CoA <=> Acetyl-CoA + 4-Hydroxybenzoyl-CoA | EC 2.3.1.16; dG'0 -5.5 +/- 0.5 kcal/mol (eQuilibrator); MetaCyc RXN-11246; obsolete duplicate of rxn21573, rxn28178, rxn38327
rxn28769 | 3-oxo-5,6-dehydrosuberyl-CoA thiolase | CoA + 3-Oxo-5,6-dehydrosuberyl-CoA <=> Acetyl-CoA + 5-Carboxy-2-pentenoyl-CoA | EC 2.3.1.16; dG'0 -7.4 +/- 0.4 kcal/mol (eQuilibrator); KEGG R09839; MetaCyc RXN0-6512; obsolete duplicate of rxn16680, rxn28770, rxn38535
rxn28770 | 3-oxo-5,6-dehydrosuberyl-CoA thiolase | CoA + 3-Oxo-5,6-dehydrosuberyl-CoA <=> Acetyl-CoA + 5-Carboxy-2-pentenoyl-CoA | EC 2.3.1.16; dG'0 -7.4 +/- 0.4 kcal/mol (eQuilibrator); KEGG R09839; MetaCyc RXN0-6512; obsolete duplicate of rxn16680, rxn28769, rxn38535
rxn31685 | acetyl-CoA C-acyltransferase, putative or cetyl-CoA C-acyltransferase | CoA + 3alpha,7alpha-Dihydroxy-5beta-24-oxocholestanoyl-CoA <=> Propionyl-CoA + C05461 | EC 2.3.1.16; not balanced as written (CPDFORMERROR)
rxn32881 | Propanoyl-CoA:acetyl-CoA C-acyltransferase | H2O + CoA + 3alpha,7alpha-Dihydroxy-5beta-cholestanoyl-CoA => 4 H+ + Propionyl-CoA + Chenodeoxycholoyl-CoA | EC 2.3.1.16; not balanced as written (CI:-4)
rxn33120 | Acetyl-CoA C-acyltransferase | CoA + 2-Methylacetoacetyl-CoA <=> Acetyl-CoA + Propionyl-CoA | EC 2.3.1.16, 2.3.1.9; dG'0 -8.5 +/- 0.8 kcal/mol (eQuilibrator); KEGG R00927; MetaCyc METHYLACETOACETYLCOATHIOL-RXN; BiGG ACACT10rr, ACOACAT, MACCOAT; Rhea 30719, 30720, 30721, 30722; also called 2-Methylacetyl-CoA thiolase; 2-methylacetoacetyl-CoA thiolase; Acetyl_CoA_C_acyltransferase; Propanoyl-CoA:acetyl-CoA C-acyltransferase; obsolete duplicate of rxn00676, rxn20197
rxn37721 | acetyl-CoA C-acyltransferase | CoA + 3,22-dioxochol-4-en-24-oyl-CoA <=> Acetyl-CoA + 3-one-23,24-bisnorchol-4-en-22-yl-CoA | EC 2.3.1.16; dG'0 -7.4 +/- 0.4 kcal/mol (eQuilibrator); MetaCyc RXN-12710; Rhea 46312, 46313, 46314, 46315; obsolete duplicate of rxn23126, rxn37722
rxn37722 | acetyl-CoA C-acyltransferase | CoA + 3,22-dioxochol-4-en-24-oyl-CoA <=> Acetyl-CoA + 3-one-23,24-bisnorchol-4-en-22-yl-CoA | EC 2.3.1.16; dG'0 -7.4 +/- 0.4 kcal/mol (eQuilibrator); MetaCyc RXN-12710; Rhea 46312, 46313, 46314, 46315; obsolete duplicate of rxn23126, rxn37721
rxn38161 | KETOACYLCOATHIOL-RXN.e | Acetyl-CoA + Saturated-Fatty-Acyl-CoA <=> CoA + 3-KETOACYL-COA | EC 2.3.1.16; MetaCyc KETOACYLCOATHIOL-RXN; also called 2-methylacetoacetyl-CoA thiolase [misleading]; 3-ketoacyl CoA thiolase; 3-ketoacyl coenzyme A thiolase; 3-ketoacyl thiolase; not balanced as written (MI:C:-2/H:-4); obsolete duplicate of rxn19961, rxn19966, rxn19978
rxn38300 | RXN-10699.e | CoA + OPC8-3-ketoacyl-CoA <=> Acetyl-CoA + OPC6-CoA | EC 2.3.1.16; dG'0 -7.4 +/- 0.4 kcal/mol (eQuilibrator); MetaCyc RXN-10699; obsolete duplicate of rxn21062, rxn28154, rxn28155
rxn38301 | RXN-10700.e | CoA + OPC6-3-ketoacyl-CoA <=> Acetyl-CoA + OPC4-CoA | EC 2.3.1.16; dG'0 -7.4 +/- 0.4 kcal/mol (eQuilibrator); MetaCyc RXN-10700; obsolete duplicate of rxn21063, rxn28156, rxn28157
rxn38302 | RXN-10701.e | CoA + OPC4-3-ketoacyl-CoA <=> Acetyl-CoA + jasmonoyl-CoA | EC 2.3.1.16; dG'0 -7.4 +/- 0.4 kcal/mol (eQuilibrator); MetaCyc RXN-10701; obsolete duplicate of rxn21064, rxn28158, rxn28159
rxn38327 | RXN-11246.e | CoA + 3-(4-hydroxyphenyl)-3-keto-propanoyl-CoA <=> Acetyl-CoA + 4-Hydroxybenzoyl-CoA | EC 2.3.1.16; dG'0 -5.5 +/- 0.5 kcal/mol (eQuilibrator); MetaCyc RXN-11246; obsolete duplicate of rxn21573, rxn28178, rxn28179
rxn38535 | 3-oxo-5,6-dehydrosuberyl-CoA thiolase | CoA + 3-Oxo-5,6-dehydrosuberyl-CoA <=> Acetyl-CoA + 5-Carboxy-2-pentenoyl-CoA | EC 2.3.1.16; dG'0 -7.4 +/- 0.4 kcal/mol (eQuilibrator); KEGG R09839; MetaCyc RXN0-6512; obsolete duplicate of rxn16680, rxn28769, rxn28770
rxn40881 | unnamed reaction | Acetyl-CoA + 4-cis-undecenoyl-CoA <=> CoA + 6-cis, 3-oxo-tridecenoyl-CoA | EC 2.3.1.16; dG'0 7.4 +/- 0.4 kcal/mol (eQuilibrator); MetaCyc RXN-14774
rxn00344 | Acetyl-CoA:L-aspartate N-acetyltransferase | Acetyl-CoA + L-Aspartate <=> CoA + H+ + N-Acetyl-L-aspartate | EC 2.3.1.17; dG'0 -4.6 +/- 0.7 kcal/mol (eQuilibrator); KEGG R00487; MetaCyc ASPARTATE-N-ACETYLTRANSFERASE-RXN; Rhea 14165, 14166, 14167, 14168; also called L-aspartate N-acetyltransferase; aspartate N-acetyltransferase; aspartate acetyltransferase
rxn06190 | Acyl-CoA:beta-D-galactoside 6-acetyltransferase | Acetyl-CoA + beta-D-Galactoside <=> CoA + 6-Acetyl-beta-D-galactoside | EC 2.3.1.18; KEGG R02616
rxn19743 | thiogalactoside acetyltransferase | Acetyl-CoA + Beta-D-Galactosides <=> CoA + 6-Acetyl-Beta-D-Galactosides | EC 2.3.1.18; MetaCyc GALACTOACETYLTRAN-RXN; also called acetyl-CoA:beta-D-galactoside 6-acetyltransferase; galactoside O-acetyltransferase; galactoside acetyltransferase; thiogalactoside transacetylase
rxn41111 | unnamed reaction | Acetyl-CoA + Beta-D-Galactosides <=> CoA | EC 2.3.1.18; MetaCyc GALACTOACETYLTRAN-RXN; not balanced as written (MI:C:-8/H:-13/O:-7/R:-1)
rxn00871 | butanoyl-CoA:phosphate butanoyltransferase | Phosphate + Butyryl-CoA <=> CoA + Butanoylphosphate | EC 2.3.1.19; dG'0 5.0 +/- 0.5 kcal/mol (eQuilibrator); KEGG R01174; MetaCyc PHOSPHATE-BUTYRYLTRANSFERASE-RXN; BiGG PBUTT; Rhea 20892, 20893, 20894, 20895; also called Butanoyl-CoA:orthophosphate butanoyltransferase; phosphate butyryltransferase; phosphotransbutyrylase
rxn06145 | acyl-CoA:1,2-diacyl-sn-glycerol O-acyltransferase | CoA + Triglyceride <=> 1,2-Diacyl-sn-glycerol + Acyl-CoA | EC 2.3.1.20; KEGG R02251
rxn06223 | 2,3-Dehydroacyl-CoA:1,2-diacylglycerol O-acyltransferase | 1,2-Diacyl-sn-glycerol + Dehydroacyl-CoA <=> CoA + Triglyceride | EC 2.3.1.20; KEGG R02694; not balanced as written (MI:C:-2/H:-2)
rxn16316 | R09474 | Long-chain acyl-CoA <=> Wax ester | EC 2.3.1.20; KEGG R09474; not balanced as written (CPDFORMERROR)
rxn19468 | diglyceride O-acyltransferase | 1,2-Diacyl-sn-glycerol + ACYL-COA <=> CoA + Triacylglycerols | EC 2.3.1.20; MetaCyc DIACYLGLYCEROL-O-ACYLTRANSFERASE-RXN; also called 1,2-diacylglycerol acyltransferase; acyl-CoA:1,2-diacyl-sn-glycerol O-acyltransferase; acyl-CoA:1,2-diacylglycerol O-acyltransferase; diacylglycerol O-acyltransferase
rxn19469 | diglyceride O-acyltransferase | 1,2-Diacyl-sn-glycerol + ACYL-COA <=> CoA + Triacylglycerols | EC 2.3.1.20; MetaCyc DIACYLGLYCEROL-O-ACYLTRANSFERASE-RXN; also called 1,2-diacylglycerol acyltransferase; acyl-CoA:1,2-diacyl-sn-glycerol O-acyltransferase; acyl-CoA:1,2-diacylglycerol O-acyltransferase; diacylglycerol O-acyltransferase; obsolete duplicate of rxn19468
rxn36690 | diglyceride O-acyltransferase | Butyryl-CoA + 1,2-dibutyrin <=> CoA + Tributyrin | EC 2.3.1.20; dG'0 -1.3 +/- 0.6 kcal/mol (eQuilibrator); MetaCyc DIACYLGLYCEROL-O-ACYLTRANSFERASE-RXN; also called 1,2-diacylglycerol acyltransferase; acyl-CoA:1,2-diacyl-sn-glycerol O-acyltransferase; acyl-CoA:1,2-diacylglycerol O-acyltransferase; diacylglycerol O-acyltransferase
rxn36691 | diglyceride O-acyltransferase | Palmitoyl-CoA + 1,2-dipalmitoylglycerol <=> CoA + glycerol tripalmitate | EC 2.3.1.20; dG'0 -0.7 +/- 0.6 kcal/mol (eQuilibrator); MetaCyc DIACYLGLYCEROL-O-ACYLTRANSFERASE-RXN; also called 1,2-diacylglycerol acyltransferase; acyl-CoA:1,2-diacyl-sn-glycerol O-acyltransferase; acyl-CoA:1,2-diacylglycerol O-acyltransferase; diacylglycerol O-acyltransferase
rxn36692 | diglyceride O-acyltransferase | Butyryl-CoA + 1,2-dibutyrin <=> CoA + Tributyrin | EC 2.3.1.20; dG'0 -1.3 +/- 0.6 kcal/mol (eQuilibrator); MetaCyc DIACYLGLYCEROL-O-ACYLTRANSFERASE-RXN; also called 1,2-diacylglycerol acyltransferase; acyl-CoA:1,2-diacyl-sn-glycerol O-acyltransferase; acyl-CoA:1,2-diacylglycerol O-acyltransferase; diacylglycerol O-acyltransferase; obsolete duplicate of rxn36690
rxn36693 | diglyceride O-acyltransferase | Palmitoyl-CoA + 1,2-dipalmitoylglycerol <=> CoA + glycerol tripalmitate | EC 2.3.1.20; dG'0 -0.7 +/- 0.6 kcal/mol (eQuilibrator); MetaCyc DIACYLGLYCEROL-O-ACYLTRANSFERASE-RXN; also called 1,2-diacylglycerol acyltransferase; acyl-CoA:1,2-diacyl-sn-glycerol O-acyltransferase; acyl-CoA:1,2-diacylglycerol O-acyltransferase; diacylglycerol O-acyltransferase; obsolete duplicate of rxn36691
rxn01409 | Palmitoyl-CoA:L-carnitine O-palmitoyltransferase | Palmitoyl-CoA + Carnitine <=> CoA + L-Palmitoylcarnitine | EC 2.3.1.21; dG'0 0.4 +/- 0.0 kcal/mol (openTECR); KEGG R01923; MetaCyc CARNITINE-O-PALMITOYLTRANSFERASE-RXN; Rhea 12661, 12662, 12663, 12664; also called CPT; CPT I (carnitine palmitoyl transferase); CPT-A; CPT-B
rxn05926 | Acyl-CoA:L-carnitine O-palmitoyltransferase | Glycerol + 3 Acyl-CoA <=> 3 CoA + Triglyceride | EC 2.3.1.21
rxn25935 | RXN-9918.c | Carnitine + Fatty-Acyl-CoA <=> CoA + O-Acyl-L-Carnitines | EC 2.3.1.21; MetaCyc RXN-9918
rxn25936 | RXN-9918.m | Carnitine + Fatty-Acyl-CoA <=> CoA + O-Acyl-L-Carnitines | EC 2.3.1.21; MetaCyc RXN-9918; obsolete duplicate of rxn25935
rxn40543 | unnamed reaction | Carnitine + Lauroyl-CoA <=> CoA + O-dodecanoyl-L-carnitine | EC 2.3.1.21; dG'0 -0.7 +/- 0.4 kcal/mol (eQuilibrator); MetaCyc RXN-18373; Rhea 40279, 40280, 40281, 40282
rxn05989 | Acyl-CoA:2-acylglycerol O-acyltransferase | 2-Glyceride + Acyl-CoA <=> CoA + 1,2-Diacyl-sn-glycerol | EC 2.3.1.22; KEGG R01368
rxn06474 | Acyl-CoA:2-acylglycerol O-acyltransferase | Glyceride + Acyl-CoA <=> CoA + 1,2-Diacyl-sn-glycerol | EC 2.3.1.22; KEGG R03755
rxn06475 | 2,3-Dehydroacyl-CoA:2-acylglycerol O-acyltransferase | Glyceride + Dehydroacyl-CoA <=> CoA + 1,2-Diacyl-sn-glycerol | EC 2.3.1.22; KEGG R03756; not balanced as written (MI:C:-2/H:-2)
rxn06502 | Acyl-CoA:2-acylglycerol O-acyltransferase | 2-Glyceride + Dehydroacyl-CoA <=> CoA + 1,2-Diacyl-sn-glycerol | EC 2.3.1.22; KEGG R03838; not balanced as written (MI:C:-2/H:-2)
rxn17383 | monoglyceride acyltransferase | ACYL-COA + CPD-409 <=> CoA + 1,2-Diacyl-sn-glycerol | EC 2.3.1.22; MetaCyc 2-ACYLGLYCEROL-O-ACYLTRANSFERASE-RXN; also called 2-acylglycerol O-acyltransferase; acyl coenzyme A-monoglyceride acyltransferase; acyl-CoA:2-acylglycerol O-acyltransferase; acylglycerol palmitoyltransferase
rxn05968 | Acyl-CoA:1-acyl-sn-glycero-3-phosphocholine O-acyltransferase | 2-Lysolecithin + Acyl-CoA <=> CoA + Lecithin | EC 2.3.1.23; KEGG R01318
rxn06379 | Acyl-CoA:1-alkyl-sn-glycero-3-phosphocholine O-acyltransferase | 1-Alkyl-sn-glycero-3-phosphocholine + Acyl-CoA <=> CoA + 1-Radyl-2-acyl-sn-glycero-3-phosphocholine | EC 2.3.1.23, 2.3.1.63; KEGG R03438
rxn06706 | Acyl-CoA:1-acyl-sn-glycero-3-phosphoethanolamine O-acyltransferase | CoA + Phosphatidylethanolamine <=> Acyl-CoA + L-2-Lysophosphatidylethanolamine | EC 2.3.1.23; KEGG R04480
rxn17471 | acyl-CoA:1-acyl-glycero-3-phosphocholine transacylase | 2-Lysophosphatidylcholines + ACYL-COA <=> CoA + Lecithin | EC 2.3.1.23; MetaCyc 2.3.1.23-RXN; also called 1-acyl-sn-glycero-3-phosphocholine acyltransferase; 1-acylglycerophosphocholine O-acyltransferase; acyl coenzyme A-monoacylphosphatidylcholine acyltransferase; acyl-CoA:1-acyl-sn-glycero-3-phosphocholine O-acyltransferase
rxn40704 | unnamed reaction | 2-Lysophosphatidylcholines + 12-hydroxy-9-octadecenoyl-CoA <=> CoA + 1-ACYL-2-S-12-HYDROXYOLEOYL-SN-GLYCE | EC 2.3.1.23; MetaCyc RXN-19425
rxn06012 | acyl-CoA:sphingosine N-acyltransferase | Sphingoid + Acyl-CoA <=> CoA + H+ + Ceramide | EC 2.3.1.24; KEGG R01496
rxn06178 | Acyl-CoA:sphingosine N-acyltransferase | Sphingosyl-phosphocholine + Acyl-CoA <=> CoA + H+ + Sphingomyelin | EC 2.3.1.24; KEGG R02543
rxn07108 | acyl-CoA:sphingosine N-acyltransferase | Sphinganine + Acyl-CoA <=> CoA + H+ + Dihydroceramide | EC 2.3.1.24; KEGG R06517
rxn07110 | acyl-CoA: phytosphingosine N-acyltransferase | Phytosphingosine + C26-CoA <=> CoA + H+ + Ceramide II | EC 2.3.1.24; KEGG R06527; Rhea 35651, 35652, 35653, 35654
rxn27212 | acyl-CoA:sphingosine N-acyltransferase | Sphingoid + ACYL-COA <=> CoA + H+ + Ceramides | EC 2.3.1.24; MetaCyc SPHINGOSINE-N-ACYLTRANSFERASE-RXN; also called ceramide synthetase; sphingosine N-acyltransferase; sphingosine acyltransferase; not balanced as written (MI:C:-15/H:-29/R:1)
rxn46200 | unnamed reaction | ACYL-COA + Sphingoids <=> CoA + H+ + Ceramides | EC 2.3.1.24; MetaCyc SPHINGOSINE-N-ACYLTRANSFERASE-RXN
rxn06002 | Acyl-CoA:cholesterol O-acyltransferase | Cholesterol + Acyl-CoA <=> CoA + Cholesterol ester | EC 2.3.1.26; KEGG R01461
rxn27222 | cholesterol acyltransferase | Cholesterol + ACYL-COA <=> CoA + Cholesterol-esters | EC 2.3.1.26; MetaCyc STEROL-O-ACYLTRANSFERASE-RXN; also called ACAT; acyl coenzyme A-cholesterol-O-acyltransferase; acyl-CoA:cholesterol O-acyltransferase; acyl-CoA:cholesterol acyltransferase
rxn40649 | ergosterol O-acyltransferase | Ergosterol + cis-octadec-9-enoyl-coa <=> CoA + 22E-ergosta-5,7,22-trien-3beta-yl (9Z)-octadec-9-enoate | EC 2.3.1.26; dG'0 0.2 +/- 0.6 kcal/mol (eQuilibrator); MetaCyc RXN-15134
rxn02036 | Acetyl-CoA:cortisol O-acetyltransferase | Acetyl-CoA + Cortisol <=> CoA + Cortell | EC 2.3.1.27; dG'0 0.1 +/- 0.6 kcal/mol (eQuilibrator); KEGG R02837; MetaCyc CORTISOL-O-ACETYLTRANSFERASE-RXN; Rhea 17073, 17074, 17075, 17076; also called corticosteroid acetyltransferase; corticosteroid-21-O-acetyltransferase; cortisol O-acetyltransferase; cortisol acetyltransferase
rxn02199 | Acetyl-CoA:chloramphenicol O3-acetyltransferase | Acetyl-CoA + Chloramphenicol <=> CoA + Chloramphenicol 3-acetate | EC 2.3.1.28; dG'0 0.1 +/- 0.6 kcal/mol (eQuilibrator); KEGG R03065; MetaCyc CHLORAMPHENICOL-O-ACETYLTRANSFERASE-RXN; BiGG CLAT; Rhea 18421, 18422, 18423, 18424; also called CAT I; CAT II; CAT III; acetyl-CoA:chloramphenicol 3-O-acetyltransferase
rxn00273 | Acetyl-CoA:glycine C-acetyltransferase | Acetyl-CoA + Glycine <=> CoA + 2-Amino-acetoacetate | EC 2.3.1.29; dG'0 8.8 +/- 0.6 kcal/mol (eQuilibrator)
rxn00274 | Acetyl-CoA:glycine C-acetyltransferase | Acetyl-CoA + Glycine <=> CoA + L-2-Amino-acetoacetate | EC 2.3.1.29; dG'0 8.8 +/- 0.6 kcal/mol (eQuilibrator); KEGG R00371; MetaCyc AKBLIG-RXN; BiGG GLYAT, GLYATRi, GLYATi; Rhea 20736, 20737, 20738, 20739; also called 2-amino-3-ketobutyrate CoA ligase; 2-amino-3-ketobutyrate coenzyme A ligase; 2-amino-3-ketobutyrate-CoA ligase; AKB ligase
rxn35211 | Acetyl-CoA:glycine C-acetyltransferase | Acetyl-CoA + Glycine <=> CoA + L-2-Amino-acetoacetate | EC 2.3.1.29; dG'0 8.8 +/- 0.6 kcal/mol (eQuilibrator); KEGG R00371; MetaCyc AKBLIG-RXN; BiGG GLYAT, GLYATRi, GLYATi; Rhea 20736, 20737, 20738, 20739; also called 2-amino-3-ketobutyrate CoA ligase; 2-amino-3-ketobutyrate coenzyme A ligase; 2-amino-3-ketobutyrate-CoA ligase; AKB ligase; obsolete duplicate of rxn00274
rxn00423 | acetyl-CoA:L-serine O-acetyltransferase | Acetyl-CoA + L-Serine <=> CoA + O-Acetyl-L-serine | EC 2.3.1.30; dG'0 -1.6 +/- 0.0 kcal/mol (openTECR); KEGG R00586; MetaCyc SERINE-O-ACETTRAN-RXN; BiGG SERAT, SERATi, U48; Rhea 24560, 24561, 24562, 24563; also called L-serine acetyltransferase; SATase; serine O-acetyltransferase; serine O-acetyltransferase, irreversible
rxn27108 | serine acetyltransferase | Acetyl-CoA + L-Serine <=> CoA + O-Acetyl-L-serine | EC 2.3.1.30; dG'0 -1.6 +/- 0.0 kcal/mol (openTECR); KEGG R00586; MetaCyc SERINE-O-ACETTRAN-RXN; BiGG SERAT, SERATi, U48; Rhea 24560, 24561, 24562, 24563; also called L-serine acetyltransferase; SATase; acetyl-CoA:L-serine O-acetyltransferase; serine O-acetyltransferase; obsolete duplicate of rxn00423, rxn27109
rxn27109 | serine acetyltransferase | Acetyl-CoA + L-Serine <=> CoA + O-Acetyl-L-serine | EC 2.3.1.30; dG'0 -1.6 +/- 0.0 kcal/mol (openTECR); KEGG R00586; MetaCyc SERINE-O-ACETTRAN-RXN; BiGG SERAT, SERATi, U48; Rhea 24560, 24561, 24562, 24563; also called L-serine acetyltransferase; SATase; acetyl-CoA:L-serine O-acetyltransferase; serine O-acetyltransferase; obsolete duplicate of rxn00423, rxn27108
rxn33958 | Serine Acetyltransferase | Acetyl-CoA + Chlorplastic Serine <=> CoA + O-Acetyl-L-serine | EC 2.3.1.30; not balanced as written (CPDFORMERROR)
rxn01303 | Acetyl-CoA:L-homoserine O-acetyltransferase | Acetyl-CoA + L-Homoserine => CoA + O-Acetyl-L-homoserine | EC 2.3.1.31; KEGG R01776; MetaCyc HOMOSERINE-O-ACETYLTRANSFERASE-RXN; BiGG HSAT, HSERTA, MET2; Rhea 13701, 13702, 13703, 13704; also called L-homoserine O-acetyltransferase; homoserine O-acetyltransferase; homoserine O-trans-acetylase; homoserine acetyltransferase
rxn01186 | Acetyl-phosphate:L-lysine N6-acetyltransferase | L-Lysine + Acetylphosphate => Phosphate + H+ + N6-Acetyl-L-lysine | EC 2.3.1.32; dG'0 -8.3 +/- 0.6 kcal/mol (eQuilibrator); KEGG R01620; Rhea 14417, 14418, 14419, 14420
rxn20056 | LYSACET-RXN.c | Acetyl-CoA + L-Lysine <=> CoA + H+ + N6-acetyl-L-lysine | EC 2.3.1.32; dG'0 -6.0 +/- 0.6 kcal/mol (eQuilibrator); MetaCyc LYSACET-RXN
rxn20060 | lysine N-acetyltransferase | L-Lysine + Acetylphosphate => Phosphate + H+ + N6-acetyl-L-lysine | EC 2.3.1.32; dG'0 -8.3 +/- 0.6 kcal/mol (eQuilibrator); MetaCyc LYSINE-N-ACETYLTRANSFERASE-RXN; also called acetyl-phosphate:L-lysine 6-N-acetyltransferase; acetyl-phosphate:L-lysine N6-acetyltransferase; lysine acetyltransferase
rxn00861 | acetyl-CoA:L-histidine N-acetyltransferase | Acetyl-CoA + L-Histidine <=> CoA + H+ + N-Acetyl-L-histidine | EC 2.3.1.33; KEGG R01160; not balanced as written (MI:-:1)
rxn19895 | histidine acetyltransferase | Acetyl-CoA + L-Histidine <=> CoA + H+ + N-acetyl-L-histidine | EC 2.3.1.33; MetaCyc HISTIDINE-N-ACETYLTRANSFERASE-RXN; Rhea 24596, 24597, 24598, 24599; also called acetyl-CoA:L-histidine N-acetyltransferase; acetylhistidine synthetase; histidine N-acetyltransferase; not balanced as written (MI:-:1)
rxn01797 | Acetyl-CoA:D-tryptophan N-acetyltransferase | Acetyl-CoA + D-Tryptophan <=> CoA + H+ + N-Acetyl-D-tryptophan | EC 2.3.1.34; dG'0 -5.6 +/- 0.5 kcal/mol (eQuilibrator); KEGG R02481; MetaCyc D-TRYPTOPHAN-N-ACETYLTRANSFERASE-RXN; Rhea 10060, 10061, 10062, 10063; also called D-tryptophan N-acetyltransferase; D-tryptophan acetyltransferase; acetyl-CoA-D-tryptophan-alpha-N-acetyltransferase